# D-Galactosamine 6-phosphate + H2O <=> D-Tagatose 6-phosphate + Ammonia
KEGG reaction R08365

Equation
D-Galactosamine 6-phosphate + H2O <=> D-Tagatose 6-phosphate + Ammonia

Compounds
- H2O (C00001, H2O)
- Ammonia (C00014, NH3)
- D-Tagatose 6-phosphate (C01097, C6H13O9P)
- D-Galactosamine 6-phosphate (C06377, C6H14NO8P)

Substrate-product pairs
- D-Tagatose 6-phosphate / D-Galactosamine 6-phosphate (RC00163)

Pathways
- Galactose metabolism (map00052)
- Metabolic pathways (map01100)

Enzymes
- (EC 3.5.99.-)

Orthologs
- D-galactosamine 6-phosphate deaminase/isomerase (agaS, K02082): E. coli agaS

Comment
- D-galactosamine 6-phosphate deaminase/isomerase

Cross-references
- RHEA: 47683
